Arginine repressor (argR, UniProt P0A6D0)

Organism: Escherichia coli K-12
Cofactors: L-Arginine
Copies in the complex: 6

Function
Negatively controls the expression of the four operons of arginine biosynthesis in addition to the carAB operon. Predominantly interacts with A/T residues in ARG boxes. It also binds to a specific site in cer locus. Thus it is essential for cer-mediated site-specific recombination in ColE1. It is necessary for monomerization of the plasmid ColE1.

Reactions it takes part in
L-Arginine + ArgR-L-arginine DNA-binding transcriptional dual regulator => Arginine repressor

Regulation
Arginine repressor inhibits (-) Promoter